Specc1l (MGI:MGI:1921642)
Organism: Mus musculus
Type: Gene Ontology causal activity model

Annotated activities:
- Specc1l has beta-catenin binding; input Ctnnb1 [physical interaction: PMID 26787558]
- Specc1l acts causally upstream of or within actin cytoskeleton organization [mutant phenotype: PMID 21703590]
- Specc1l acts causally upstream of or within face morphogenesis [sequence orthology: PMID 21703590]
- Specc1l acts causally upstream of or within neural crest cell delamination (occurs in migratory cranial neural crest cell) [mutant phenotype: PMID 26787558]
- Specc1l acts causally upstream of or within cell migration [mutant phenotype: PMID 21703590]
- Specc1l acts causally upstream of or within anterior neural tube closure [mutant phenotype: PMID 26787558]
- Specc1l acts causally upstream of or within negative regulation of microtubule depolymerization [direct assay: PMID 21703590]
- Specc1l acts causally upstream of or within cell adhesion [sequence orthology: PMID 21703590]
- Specc1l acts causally upstream of or within positive regulation of phosphatidylinositol 3-kinase/protein kinase B signal transduction [mutant phenotype: PMID 26787558]
- Specc1l acts causally upstream of or within adherens junction organization [mutant phenotype: PMID 26787558]
- Specc1l acts causally upstream of or within negative regulation of actin filament depolymerization [direct assay: PMID 21703590]
Other statements:
- Specc1l (located in actin cytoskeleton) [direct assay: PMID 21703590]
- Specc1l (located in cell-cell junction) [direct assay: PMID 26787558]
- Specc1l (located in cytoplasm) [direct assay: PMID 26787558]
- Specc1l (located in microtubule cytoskeleton) [direct assay: PMID 21703590]
- Specc1l (located in microtubule organizing center) [direct assay: PMID 21703590]
- Specc1l (part of filamentous actin) [direct assay: PMID 21703590]